Reactions and enzymes of one metabolic pathway
- no enzyme assigned; mannitol 2-dehydrogenase (NADP+) (EC 1.1.1.138); prostaglandin-F synthase (EC 1.1.1.188) [Homo sapiens AKR1C3]; glucuronate reductase (EC 1.1.1.19) [Homo sapiens AKR1A1; Mus musculus Akr1a1]; alcohol dehydrogenase (NADP+) (EC 1.1.1.2) [Homo sapiens AKR1A1, AKR7A3; Mus musculus Akr1a1; Saccharomyces cerevisiae S288C ADH6, ADH7, YPR1; Escherichia coli K-12 ahr, dkgA, dkgB, gpr, yahK, yeaE, yqhD]; aldose reductase (EC 1.1.1.21) [Homo sapiens AKR1B1; Mus musculus Akr1b7, Akr1b8, Akr1b1; Saccharomyces cerevisiae S288C GRE3]; sorbose reductase (EC 1.1.1.289); D-xylose reductase [NAD(P)H] (EC 1.1.1.307); D-xylose reductase (NADH) (EC 1.1.1.430) [Saccharomyces cerevisiae S288C GRE3]; D-xylose reductase (NADPH) (EC 1.1.1.431) [Saccharomyces cerevisiae S288C GRE3]; glycerol dehydrogenase (NADP+) (EC 1.1.1.72): xylitol + NADP+ = D-xylose + NADPH + H+
   note: Xylose reductase catalyses the initial reaction in the xylose utilisation pathway, the NAD(P)H dependent reduction of xylose to xylitol.; natural substrates
   ids: KEGG R01431; MetaCyc RXN-11315,RXN-8773; SABIO-RK 14993,1616; BRENDA BR49152
Gene names in square brackets are Swiss-Prot proteins with that EC number.

Pathway: D-xylose degradation II (MetaCyc pathway; reactions matched in BKMS-react)